Organism: Homo sapiens

Regulation collected from pathway and interaction resources:
1. MAP3K8 (Mitogen-activated protein kinase kinase kinase 8) acts on [this gene product] [CancerCellMap, HINT, HPRD, InnateDB, IntAct, NetPath, PhosphoPoint, SPIKE, Wang; PMID 14743216, 15169888, 25852190, 29084252, 19754427, 17145710]
2. STK11 (Serine/threonine-protein kinase STK11) acts on [this gene product] [BioGRID, HINT, HPRD, IntAct, Lit-BM-17, PhosphoPoint, SPIKE; PMID 12753905, 12595760]
3. TEK (Angiopoietin-1 receptor) activates [this gene product] [HPRD, InnateDB, Lit-BM-17, PhosphoPoint, SignaLink3, Wang; PMID 12609966, 23331499]
4. ITCH (E3 ubiquitin-protein ligase Itchy homolog) inhibits [this gene product] [SIGNOR; PMID 16469705]
5. NR1I2 (Nuclear receptor subfamily 1 group I member 2) induces transcription of [this gene product] [HTRI, HTRIdb, DoRothEA confidence D; PMID 19129222]
6. hsa-miR-423-5p targets the mRNA of [this gene product] [miRTarBase; PMID 32606763]
7. Binding partners, no direction known: IKBKG [HINT, HPRD, InnateDB, IntAct, Lit-BM-17, SPIKE; PMID 14653779, 30561431, 21988832]; NFKB2 [CancerCellMap, HPRD, NetPath, SPIKE, Wang; PMID 14743216, 17145710]; OTUD7B [HINT, SPIKE; PMID 18029035, 30561431]; REL [CancerCellMap, HINT, HPRD, IntAct, NetPath, SPIKE; PMID 14743216, 33961781, 17145710]; TNFAIP3 [BioGRID, DOMINO, HINT, HPRD, InnateDB, IntAct, Lit-BM-17, NetPath, SPIKE; PMID 11390377, 11389905, 10385526, 15169888, 18029035, 30561431, 21266526]; UBC [HINT, InnateDB; PMID 19285159, 19373254, 27916521]

Intercellular roles and location: intracellular
NetPath pathways: Tumor necrosis factor (TNF) alpha
SignaLink pathways: Receptor tyrosine kinase

Target: TNIP2
Identifier: Q8NFZ5
Protein name: TNFAIP3-interacting protein 2